# CAZyme families acting on fructan

Family to substrate map curated by dbCAN from CAZy.

CBM38: The inulin-binding function has been demonstrated in the case of the cycloinulo-oligosaccharide fructanotransferase from Paenibacillus macerans (Bacillus macerans) by Lee et al. (2004) FEMS Microbiol Lett 234:105-10. (PMID:15109727).; acts on inulin
CBM66: The CBM66 module, derived from the Bacillus subtilis exo-acting beta-fructosidase SacC, targets the terminal fructoside residue of fructans.
GH32: levan fructosyltransferase (EC 2.4.1.-); acts on levan (fructan)
GH32: [retaining] sucrose:sucrose 6-fructosyltransferase (6-SST) (EC 2.4.1.-); acts on graminan- and levan-type fructans
GH32: cycloinulo-oligosaccharide fructanotransferase (EC 2.4.1.-); acts on fructan(inulin, levan and sucrose)
GH32: sucrose:fructan 6-fructosyltransferase (EC 2.4.1.10); acts on fructan(inulin, levan and sucrose)
GH32: fructan:fructan 1-fructosyltransferase (EC 2.4.1.100); acts on fructan(inulin, levan and sucrose)
GH32: fructan:fructan 6G-fructosyltransferase (EC 2.4.1.243); acts on fructan(inulin, levan and sucrose)
GH32: sucrose:sucrose 1-fructosyltransferase (EC 2.4.1.99); acts on fructan(inulin, levan and sucrose)
GH32: fructan beta-(2,1)-fructosidase/1-exohydrolase (EC 3.2.1.153)
GH32: fructan beta-(2,6)-fructosidase/6-exohydrolase (EC 3.2.1.154)
GH172: difructose-anhydride-I synthase (EC 4.2.1.179); acts on fructooligosaccharides
GH32: invertase (EC 3.2.1.26); acts on fructan(inulin, levan and sucrose)
GH32: beta-2,6-fructan 6-levanbiohydrolase (EC 3.2.1.64); acts on fructan(inulin, levan and sucrose)
GH32: endo-levanase (EC 3.2.1.65); acts on levan (fructan)
GH32: endo-inulinase (EC 3.2.1.7); acts on inulin
GH68: levansucrase (EC 2.4.1.10); acts on synthesize beta-(2-6)-linked fructan levan with sucrose as substrate
GH68: inulosucrase (EC 2.4.1.9); acts on synthesize beta-(2-1)-linked fructan
GH68: beta-fructofuranosidase (EC 3.2.1.26); acts on synthesize beta-(2-1)-linked fructan
GH91: difructofuranose 1,2':2,3' dianhydride hydrolase [DFA-IIIase] (EC 3.2.1.-); acts on inulin
GH91: inulin lyase [DFA-I-forming] (EC 4.2.2.17); acts on inulin
GH91: inulin lyase [DFA-III-forming] (EC 4.2.2.18); acts on inulin
GH32: 6-kesose b-2,6-fructose (EC 3.2.1.-)